5-methoxybenzimidazole ribotide phosphate (cpd35405) in ModelSEED biochemistry

formula C13H15N2O8P, charge -2, mass 358.244; SMILES COc1ccc2c(c1)ncn2[C@H]1O[C@H](COP(=O)([O-])[O-])[C@@H](O)[C@H]1O; InChIKey VYUPJUKSTVHSQI-LPWJVIDDSA-L

Synonyms: N1-(5'-phospho-alpha-D-ribosyl)-5-methoxybenzimidazole; [(2R,3S,4R,5S)-3,4-dihydroxy-5-(5-methoxy-1,3-benzodiazol-1-yl)oxolan-2-yl]methyl phosphate

MetaCyc CPD-20831

Formed in:
- Nicotinate ribonucleotide + 5-methoxy-benzimidazole <=> H+ + Niacin + 5-methoxybenzimidazole ribotide phosphate (rxn44112)
Consumed in:
- Adenosylcobinamide-GDP + 5-methoxybenzimidazole ribotide phosphate <=> H+ + GMP + 5-methoxybenzimidazolylcobamide (rxn44147)